A KEGG ortholog group

Functional classification
KEGG Orthology (KO) > Brite Hierarchies > Protein families: genetic information processing > Chaperones and folding catalysts
KEGG Orthology (KO) > Brite Hierarchies > Protein families: genetic information processing > Chromosome and associated proteins
Chaperones and folding catalysts > Other chaperones and cochaperones > Others
Chromosome and associated proteins > Eukaryotic type > Sister chromatid cohesion proteins > Other sister chromatid cohesion factors

This ortholog is huntingtin-interacting protein K.
KEGG ortholog K28128
Symbol: HYPK

Genes in model organisms
Homo sapiens (human): HYPK
Mus musculus (house mouse): Hypk
Drosophila melanogaster (fruit fly): CG9922
Arabidopsis thaliana (thale cress): AT3G06610
Rattus norvegicus (rat): Hypk
Danio rerio (zebrafish): hypk
Oryza sativa japonica (Japanese rice): 4334676

References
Arnesen T et al. The chaperone-like protein HYPK acts together with NatA in cotranslational N-terminal acetylation and prevention of Huntingtin aggregation. Mol Cell Biol 30:1898-909 (2010) doi:10.1128/MCB.01199-09
Choudhury KR and Bhattacharyya NP. Chaperone protein HYPK interacts with the first 17 amino acid region of Huntingtin and modulates mutant HTT-mediated aggregation and cytotoxicity. Biochem Biophys Res Commun 456:66-73 (2015) doi:10.1016/j.bbrc.2014.11.035
